Complex: ESR1-IGF1R-SHC1 complex
Species: Homo sapiens
Database: CORUM
Description: SHC1 and IGF1R serve as key elements in the translocation of ESR1 to the cell membrane and in the facilitation of ER-mediated estradiol (E2) action. E2 increases both ESR1 and SHC1 association with IGF1R in a time-dependent fashion at the physiologic concentration of 0.1 nM. IGF1R is rapidly activated by E2 treatment in MCF-7 cells, a process regulated by ESR1 and c-Src (SRC). IGF1R is post-translationally cleaved into an alpha and a beta chain, the insulin-like growth factor receptor is a tetramer of two alpha and two beta chains.
Functions: regulation of cell growth; plasma membrane; response to estradiol; cellular response to hormone stimulus; regulation of MAP kinase activity
Drugs: The ESR1-IGF1R-SHC1 complex is required for estradiol (E2)-induced MAPK phosphorylation (PMID: 14764897) leading to E2-induced cell-proliferation. Complex activity is inhibited by fulvestrant (ICI 182,780).
Cell line: MCF-7 cells
Purification: coimmunoprecipitation; confocal microscopy
Reference: PMID 14764897

Subunits (3):
- SHC1 (SHC adaptor protein 1): SHC-transforming protein 1
- IGF1R (insulin like growth factor 1 receptor): Insulin-like growth factor 1 receptor; 2 copies
- ESR1 (estrogen receptor 1): Estrogen receptor
